# GRPEL1
Type: protein
Organism: Homo sapiens
Identifier: Q9HAV7
Protein name: GrpE protein homolog 1, mitochondrial

Targets:
GRPEL1 down-regulates the activity of HSPA8 by binding. PMID 11311562
GRPEL1 is a component of TIM23 complex (complex). PMID 32074073